MNXR100701: Hydroxypyruvate reductase (NADH)

Reaction: NADH + 2 H(+) + 3-hydroxypyruvate = L-glyceric acid + NAD(+)
Mass and charge balanced.
EC numbers: 1.1.1.291 (2-hydroxymethylglutarate dehydrogenase)

The same reaction in each source database:
- BiGG HPYRR2x (Hydroxypyruvate reductase (NADH)): Nicotinamide adenine dinucleotide + (S)-Glycerate = H+ + Hydroxypyruvate + Nicotinamide adenine dinucleotide - reduced
- SABIO-RK 14534: NAD+ + L-Glycerate = NADH + H+ + 3-Hydroxypyruvate
